MNXR160365: Delta-6 desaturase (16:0/18:3(6Z,9Z,12Z))(PC sn-2)

Reaction: Phosphatidylcholine(16:0/18:2(9Z,12Z)) (MNXM1093722) + 2 NADH (MNXM10) + 2 Ferricytochrome b5 (MNXM726596) + O2 (MNXM735438) = Phosphatidylcholine(16:0/18:3(6Z,9Z,12Z)) (MNXM1093724) + 2 Ferrocytochrome b5 (MNXM726614) + 2 NAD(+) (MNXM8) + 2 H2O (WATER)
Not balanced or not checked.

The same reaction in each source database:
- BiGG PCD6DS_PALM_GLNA_sn2_c (Delta-6 desaturase (16:0/18:3(6Z,9Z,12Z))(PC sn-2)): 2 H2O H2O + 2 Nicotinamide adenine dinucleotide + 2 Ferrocytochrome b5 + Phosphatidylcholine(16:0/18:3(6Z,9Z,12Z)) = 2 Nicotinamide adenine dinucleotide - reduced + O2 O2 + 2 Ferricytochrome b5 + Phosphatidylcholine(16:0/18:2(9Z,12Z))
